CMP-Leg5Ac7Ala biosynthesis, UDP-GlcNAc => CMP-Leg5Ac7Ala
KEGG module M01012
Type: Pathway module

Reaction steps:
1) UDP-N-acetyl-alpha-D-glucosamine => UDP-2-acetamido-4-dehydro-2,6-dideoxyglucose. UDP-N-acetyl-alpha-D-glucosamine <=> UDP-2-acetamido-4-dehydro-2,6-dideoxyglucose + H2O (R10266, EC 4.2.1.135); catalysed by UDP-N-acetylglucosamine 4,6-dehydratase (elg1, pglF, K24336).
2) UDP-2-acetamido-4-dehydro-2,6-dideoxyglucose => UDP-2-acetamido-4-amino-2,4,6-trideoxy-alpha-D-glucose. UDP-2-acetamido-4-amino-2,4,6-trideoxy-alpha-D-glucose + 2-Oxoglutarate <=> UDP-2-acetamido-4-dehydro-2,6-dideoxyglucose + L-Glutamate (R04529, EC 2.6.1.34); catalysed by UDP-4-amino-4,6-dideoxy-N-acetyl-beta-L-idosamine transaminase / UDP-N-acetylbacillosamine transaminase (elg2, lea2, K24280).
3) UDP-2-acetamido-4-amino-2,4,6-trideoxy-alpha-D-glucose => UDP-2-acetamido-4-(D-alanylamino)-2,4,6-trideoxy-alpha-D-glucopyranose. UDP-2-acetamido-4-amino-2,4,6-trideoxy-alpha-D-glucose + D-Alanine <=> UDP-2-acetamido-4-(D-alanylamino)-2,4,6-trideoxy-alpha-D-glucopyranose + H2O (R12557); catalysed by UDP-N-acetylbacillosamine alanyltransferase (lea3, K24303).
4) UDP-2-acetamido-4-(D-alanylamino)-2,4,6-trideoxy-alpha-D-glucopyranose => UDP-2-acetamido-4-(D-alanylamino)-2,4,6-trideoxy-alpha-D-mannopyranose. UDP-2-acetamido-4-(D-alanylamino)-2,4,6-trideoxy-alpha-D-glucopyranose <=> UDP-2-acetamido-4-(D-alanylamino)-2,4,6-trideoxy-alpha-D-mannopyranose (R12558, EC 5.1.3.-); catalysed by UDP-2-acetamido-4-(D-alanylamino)-2,4,6-trideoxy-alpha-D-glucose 2-epimerase (lea5, K24304).
5) UDP-2-acetamido-4-(D-alanylamino)-2,4,6-trideoxy-alpha-D-mannopyranose => 2-Acetamido-4-(D-alanylamino)-2,4,6-trideoxy-D-mannopyranose. UDP-2-acetamido-4-(D-alanylamino)-2,4,6-trideoxy-alpha-D-mannopyranose + H2O <=> 2-Acetamido-4-(D-alanylamino)-2,4,6-trideoxy-D-mannopyranose + UDP (R12559, EC 3.6.1.-); catalysed by UDP-2,4-diacetamido-2,4,6-trideoxy-beta-L-gulopyranose hydrolase / UDP-2-acetamido-4-(D-alanylamino)-2,4,6-trideoxy-alpha-D-mannopyranose hydrolase (elg6, lea6, K24283).
6) 2-Acetamido-4-(D-alanylamino)-2,4,6-trideoxy-D-mannopyranose => 5-N-Acetyl-7-N-(D-alanyl)-legionaminic acid. 2-Acetamido-4-(D-alanylamino)-2,4,6-trideoxy-D-mannopyranose + Phosphoenolpyruvate + H2O <=> 5-N-Acetyl-7-N-(D-alanyl)-legionaminic acid + Orthophosphate (R12567, EC 2.5.1.-); catalysed by 2-acetamido-4-(D-alanylamino)-2,4,6-trideoxy-D-mannopyranose transferase (lea4, K24306).
7) 5-N-Acetyl-7-N-(D-alanyl)-legionaminic acid => CMP-5-N-acetyl-7-N-(D-alanyl)-legionaminic acid. 5-N-Acetyl-7-N-(D-alanyl)-legionaminic acid + CTP <=> CMP-5-N-acetyl-7-N-(D-alanyl)-legionaminic acid + Diphosphate (R12562, EC 2.7.7.-); catalysed by 5-N-acetyl-7-N-(D-alanyl)-legionaminic acid cytidylyltransferase (lea7, K24307).

Required orthologs, block by block:
1) UDP-N-acetylglucosamine 4,6-dehydratase (elg1, pglF, K24336)
2) UDP-4-amino-4,6-dideoxy-N-acetyl-beta-L-idosamine transaminase / UDP-N-acetylbacillosamine transaminase (elg2, lea2, K24280)
3) UDP-N-acetylbacillosamine alanyltransferase (lea3, K24303)
4) UDP-2-acetamido-4-(D-alanylamino)-2,4,6-trideoxy-alpha-D-glucose 2-epimerase (lea5, K24304)
5) UDP-2,4-diacetamido-2,4,6-trideoxy-beta-L-gulopyranose hydrolase / UDP-2-acetamido-4-(D-alanylamino)-2,4,6-trideoxy-alpha-D-mannopyranose hydrolase (elg6, lea6, K24283)
6) 2-acetamido-4-(D-alanylamino)-2,4,6-trideoxy-D-mannopyranose transferase (lea4, K24306)
7) 5-N-acetyl-7-N-(D-alanyl)-legionaminic acid cytidylyltransferase (lea7, K24307)

Logical definition:
K24336 K24280 K24303 K24304 K24283 K24306 K24307

Pathways:
- O-Antigen nucleotide sugar biosynthesis (map00541)
- Metabolic pathways (map01100)
- Biosynthesis of nucleotide sugars (map01250)
